IL1RN: innate immunity interactions
Curated in InnateDB. Organism: Homo sapiens.

- IL1R1 physically interacts with IL1RN (physical interaction). chromatography technology, PMID 8142597; x-ray crystallography, PMID 7867645; x-ray crystallography, PMID 9062194
- IL1R2 physically interacts with IL1RN (physical interaction). competition binding, PMID 1833184